Ortholog: UDP-N-acetylmuramate: L-alanyl-gamma-D-glutamyl-meso-diaminopimelate ligase
KEGG ortholog K02558
Symbol: mpl
EC: 6.3.2.45

Functional classification:
  KEGG Orthology (KO) > Not Included in Pathway or Brite > Unclassified: metabolism > Enzymes with EC numbers
  Enzymes > 6. Ligases > 6.3  Forming carbon-nitrogen bonds > 6.3.2  Acid-D-amino-acid ligases (peptide synthases) > 6.3.2.45  UDP-N-acetylmuramate---L-alanyl-gamma-D-glutamyl-meso-2,6-diaminoheptanedioate ligase

Genes in model organisms:
  Escherichia coli K-12 MG1655: mpl
  Pseudomonas aeruginosa PAO1: mpl

Cross-references:
  COG: COG0773
  GO: 0016881

References:
  Herve M et al. Biochemical characterization and physiological properties of Escherichia coli UDP-N-acetylmuramate:L-alanyl-gamma-D-glutamyl-meso-diaminopimelate ligase. J Bacteriol 189:3987-95 (2007) doi:10.1128/JB.00087-07
